aluminum maltolate
Mus musculus, Comparative Toxicogenomics Database, MeSH C067527

Aluminum maltolate results in increased expression of mRNA:
- Bax, Mdm2, Trp53 (PMID 15537749)
- Ccl3, Tnf (PMID 12606298)

Aluminum maltolate results in decreased expression of mRNA:
- Bdnf, Ngf (PMID 12606298)
- Bcl2 (PMID 15537749)

Aluminum maltolate results in increased activity of protein:
- Casp3 (PMID 15537749)

Interactions in context:
- Cycloheximide inhibits the reaction [aluminum maltolate results in increased activity of CASP3 protein] (PMID 15537749)
